Relations of Homo sapiens PLA2G6 in KEGG, through Pathway Commons
These relations were computed from reaction records, so a cited paper may support only one of the underlying steps.

PLA2G6 catalyses a step that follows the step catalysed by ACAA1; ACOT12; ACOT4; AWAT2; CPT1A; CPT1B; CPT1C; CPT2; DLAT; ELOVL6; GCAT; GNPNAT1; LRAT; PIGG; SOAT1.
PLA2G6 catalyses a step that precedes the step catalysed by AACS; AASDHPPT; ACAA1; ACER3; ALDH3A1; ALDH3A2; AWAT2; CPT1A; CPT1B; CPT1C; CPT2; DLAT; ELOVL6; GCAT; LRAT; SOAT1.